Organism: Escherichia coli O157:H7

Member: Phosphatidylglycerol--prolipoprotein diacylglyceryl transferase, gene lgt (Z4145), UniProt P60956, EC 2.5.1.145
  L-cysteinyl-[prolipoprotein] + a 1,2-diacyl-sn-glycero-3-phospho-(1'-sn-glycerol) = an S-1,2-diacyl-sn-glyceryl-L-cysteinyl-[prolipoprotein] + sn-glycerol 1-phosphate + H(+) [RHEA:56712]
  Location: Cell inner membrane; Multi-pass membrane protein
  Function: Catalyzes the transfer of the diacylglyceryl group from phosphatidylglycerol to the sulfhydryl group of the N-terminal cysteine of a prolipoprotein, the first step in the formation of mature lipoproteins.
  Evidence for the pathway: by sequence model

Pathway: lipoprotein biosynthesis (diacylglyceryl transfer) (protein modification) in Escherichia coli O157:H7.
